Globoside FucGalGb3Cer (d18:0)

SwissLipids class SLM:000758232.
Synonyms: alpha-L-Fuc-(1->2)-alpha-D-Gal-(1->3)-alpha-D-Gal-(1->4)-beta-D-Gal-(1->4)-beta-D-Glc-(1<->1')-N-acylsphinganine
Parent class: Globoside FucGalGb3Cer
Formula: C49H88NO27R
SMILES: [C@@H]1([C@@H]([C@H]([C@@H]([C@H](O1)CO)O[C@H]2[C@@H]([C@H]([C@H]([C@H](O2)CO)O[C@@H]3[C@@H]([C@H]([C@H]([C@H](O3)CO)O)O[C@@H]4[C@@H]([C@H]([C@H]([C@H](O4)CO)O)O)O[C@H]5[C@H]([C@@H]([C@@H]([C@@H](O5)C)O)O)O)O)O)O)O)O)OC[C@@H]([C@@H](CCCCCCCCCCCCCCC)O)NC(=O)*
ChEBI: CHEBI:140831
Lipid structures in the class: 85